The reelin signaling pathway (Human).
Organism: Homo sapiens
Type: Gene Ontology causal activity model

Steps, upstream to downstream:
1. receptor ligand activity, enabled by RELN [GO_REF:0000024]
   input: LRP8 [GO_REF:0000024]
   occurs in: extracellular region [GO_REF:0000024]
   part of: reelin-mediated signaling pathway (part of layer formation in cerebral cortex) [GO_REF:0000024]
   directly positively regulates (+) step 2 (LRP8 reelin receptor activity) [GO_REF:0000024]
2. reelin receptor activity, enabled by LRP8 [GO_REF:0000024]
   input: FYN [GO_REF:0000024]
   occurs in: plasma membrane [PMID 30873003]
   part of: reelin-mediated signaling pathway (part of layer formation in cerebral cortex) [GO_REF:0000024]
   directly positively regulates (+) step 3 (FYN protein tyrosine kinase activity) [GO_REF:0000024]
3. protein tyrosine kinase activity, enabled by FYN [PMID 16979591]
   input: DAB1 [GO_REF:0000024]
   part of: reelin-mediated signaling pathway [GO_REF:0000024]
   directly positively regulates (+) step 4 (DAB1 signaling adaptor activity) [PMID 16979591]
4. signaling adaptor activity, enabled by DAB1 [GO_REF:0000024]
   occurs in: cytoplasm [GO_REF:0000024]
   part of: reelin-mediated signaling pathway (part of layer formation in cerebral cortex) [GO_REF:0000024]

Gene products: DAB1, FYN, LRP8, RELN